Terpenoid Biosynthesis (MetaCyc pathway class)

ModelSEED biochemistry holds 1042 reactions in this class.

Broader classes: Secondary Metabolite Biosynthesis

Narrower classes: (3E)-4,8-dimethylnona-1,3,7-triene biosynthesis; Abscisic Acid Biosynthesis; Apocarotenoid Biosynthesis; Bergamotene Biosynthesis; C30 Carotenoid Biosynthesis; C40 Carotenoid Biosynthesis; C50 Carotenoid Biosynthesis; Camphor Biosynthesis; Carotenoid Biosynthesis; Diterpenoid Biosynthesis; Geranylgeranyl Diphosphate Biosynthesis; Gibberellin and Gibberellin Precursor Biosynthesis; Hemiterpene Biosynthesis; Isopentenyl Diphosphate Biosynthesis; Isorenieratene Biosynthesis; juvenile hormone III biosynthesis; Linalool Biosynthesis; Lycopene Biosynthesis; Methylerythritol Phosphate Pathways; Mevalonate Pathways; Monoterpenoid Biosynthesis; Phytyl Diphosphate Biosynthesis; Polyterpenoid Biosynthesis; Resin Acid Biosynthesis; Sesquiterpene Lactone Biosynthesis; Sesquiterpenoid Biosynthesis; Sesterterpenoid Biosynthesis; Terpenoid Alkaloid Biosynthesis; Tetraterpenoid Biosynthesis; Triterpenoid Biosynthesis

Pathways whose reactions all fall in this class (196):
- α-amyrin biosynthesis (1 reactions)
- β-carotene biosynthesis (2 reactions)
- β-carotene biosynthesis (engineered) (8 reactions)
- β-caryophyllene biosynthesis (3 reactions)
- β-cubebene biosynthesis (1 reactions)
- δ-carotene biosynthesis (1 reactions)
- δ-guaiene biosynthesis (2 reactions)
- (+)-camphor biosynthesis (3 reactions)
- (-)-camphor biosynthesis (4 reactions)
- (3E)-4,8-dimethylnona-1,3,7-triene biosynthesis I (5 reactions)
- (3E)-4,8-dimethylnona-1,3,7-triene biosynthesis II (2 reactions)
- (3R)-linalool biosynthesis (3 reactions)
- (3S)-linalool biosynthesis (2 reactions)
- (4R)-carvone biosynthesis (4 reactions)
- (4S)-carvone biosynthesis (4 reactions)
- (E,E)-4,8,12-trimethyltrideca-1,3,7,11-tetraene biosynthesis (3 reactions)
- 2α,7β-dihydroxylation of taxusin (5 reactions)
- 2,2'-dihydroxyketocarotenoids biosynthesis (6 reactions)
- 2-methylisoborneol biosynthesis (2 reactions)
- 3β-hydroxysesquiterpene lactone biosynthesis (3 reactions)
- 3-carene biosynthesis (1 reactions)
- 4,4'-diapolycopenedioate biosynthesis (9 reactions)
- abietic acid biosynthesis (12 reactions)
- abscisic acid biosynthesis (5 reactions)
- abscisic acid biosynthesis shunt (6 reactions)
- ajmaline and sarpagine biosynthesis (31 reactions)
- all-trans-farnesol biosynthesis (4 reactions)
- artemisinin biosynthesis (13 reactions)
- astaxanthin biosynthesis (bacteria, fungi, algae) (19 reactions)
- astaxanthin biosynthesis (flowering plants) (10 reactions)
- astaxanthin dirhamnoside biosynthesis (1 reactions)
- avenacin A-1 biosynthesis (7 reactions)
- avenacin A-2 biosynthesis (1 reactions)
- avenacin biosynthesis, initial reactions (2 reactions)
- bacterioruberin biosynthesis (6 reactions)
- baruol biosynthesis (1 reactions)
- bergamotene biosynthesis I (1 reactions)
- bergamotene biosynthesis II (3 reactions)
- betulinate biosynthesis (3 reactions)
- bixin biosynthesis (5 reactions)
- bornyl diphosphate biosynthesis (1 reactions)
- botrydial biosynthesis (2 reactions)
- botryococcenes and methylated squalene biosynthesis (9 reactions)
- brassicicene C biosynthesis (7 reactions)
- C.p.450 monoglucoside biosynthesis (7 reactions)
- calonectrin biosynthesis (10 reactions)
- canthaxanthin biosynthesis (9 reactions)
- capsanthin and capsorubin biosynthesis (6 reactions)
- capsidiol biosynthesis (9 reactions)
- carnosate bioynthesis (6 reactions)
- casbene biosynthesis (1 reactions)
- chlorobactene biosynthesis (2 reactions)
- cis-calamenene related sesquiterpenoids biosynthesis (2 reactions)
- costunolide biosynthesis (10 reactions)
- crocetin biosynthesis (7 reactions)
- crocetin esters biosynthesis (12 reactions)
- curcumene biosynthesis (3 reactions)
- cyclooctatin biosynthesis (3 reactions)
- dammara-20,24-diene biosynthesis (1 reactions)
- decaprenoxanthin diglucoside biosynthesis (5 reactions)
- dehydroabietic acid biosynthesis (10 reactions)
- deoxynivalenol biosynthesis (6 reactions)
- des-methyl avenacin A-1 biosynthesis (3 reactions)
- diadinoxanthin and diatoxanthin interconversion (2 reactions)
- diadinoxanthin and fucoxanthin biosynthesis (5 reactions)
- diploterol and cycloartenol biosynthesis (5 reactions)
- diterpene phytoalexins precursors biosynthesis (12 reactions)
- dolabralexins biosynthesis (5 reactions)
- echinenone and zeaxanthin biosynthesis (Synechocystis) (6 reactions)
- ent -kaurene biosynthesis II (2 reactions)
- ent-kaurene biosynthesis I (2 reactions)
- epoxysqualene biosynthesis (5 reactions)
- eudesmol biosynthesis (3 reactions)
- farnesene biosynthesis (3 reactions)
- fenchol biosynthesis I (6 reactions)
- fenchol biosynthesis II (3 reactions)
- fenchone biosynthesis (4 reactions)
- flexixanthin biosynthesis (5 reactions)
- fusicoccin A biosynthesis (8 reactions)
- GA12 biosynthesis (12 reactions)
- geosmin biosynthesis (3 reactions)
- geraniol and geranial biosynthesis (3 reactions)
- geranyl β-primeveroside biosynthesis (2 reactions)
- geranyl acetate biosynthesis (2 reactions)
- geranyl diphosphate biosynthesis (1 reactions)
- geranylgeranyl diphosphate biosynthesis (1 reactions)
- germacrene biosynthesis (5 reactions)
- Gibberellin biosynthesis (48 reactions)
- gibberellin biosynthesis I (non C-3, non C-13 hydroxylation) (5 reactions)
- gibberellin biosynthesis II (early C-3 hydroxylation) (6 reactions)
- gibberellin biosynthesis III (early C-13 hydroxylation) (7 reactions)
- gibberellin biosynthesis IV (Gibberella fujikuroi) (27 reactions)
- gibberellin biosynthesis V (3 reactions)
- ginsenosides biosynthesis (18 reactions)
- glycyrrhetinate biosynthesis (15 reactions)
- gossypol biosynthesis (11 reactions)
- harzianum A and trichodermin biosynthesis (4 reactions)
- heliocides biosynthesis (18 reactions)
- hopanoid biosynthesis (bacteria) (14 reactions)
- ipsdienol biosynthesis (4 reactions)
- isopimaric acid biosynthesis (8 reactions)
- isoprene biosynthesis I (16 reactions)
- isoprene biosynthesis II (engineered) (9 reactions)
- isorenieratene biosynthesis I (actinobacteria) (4 reactions)
- isorenieratene biosynthesis II (Chlorobiaceae) (2 reactions)
- juvenile hormone III biosynthesis I (7 reactions)
- juvenile hormone III biosynthesis II (6 reactions)
- kauralexin biosynthesis (11 reactions)
- labdane-type diterpenes biosynthesis (5 reactions)
- lacinilene C biosynthesis (3 reactions)
- lactucaxanthin biosynthesis (3 reactions)
- lauryl-hydroxychlorobactene glucoside biosynthesis (3 reactions)
- levopimaric acid biosynthesis (9 reactions)
- linalool biosynthesis I (3 reactions)
- lolitrem B biosynthesis (15 reactions)
- lupeol biosynthesis (1 reactions)
- lutein biosynthesis (4 reactions)
- lycopadiene biosynthesis (7 reactions)
- mangrove triterpenoid biosynthesis (6 reactions)
- marneral biosynthesis (2 reactions)
- menthol biosynthesis (19 reactions)
- methyl phomopsenoate biosynthesis (4 reactions)
- methylbutenol biosynthesis (1 reactions)
- methylerythritol phosphate pathway I (15 reactions)
- methylerythritol phosphate pathway II (15 reactions)
- mevalonate pathway I (8 reactions)
- mevalonate pathway II (archaea) (9 reactions)
- mevalonate pathway III (archaea) (9 reactions)
- monoterpene biosynthesis (10 reactions)
- myxol-2' fucoside biosynthesis (10 reactions)
- N-methylanthraniloyl-β-D-glucopyranose biosynthesis (2 reactions)
- neoabietic acid biosynthesis (7 reactions)
- neoxanthin biosynthesis (2 reactions)
- neurosporaxanthin biosynthesis (7 reactions)
- neurosporene biosynthesis (5 reactions)
- nivalenol biosynthesis (7 reactions)
- nostoxanthin biosynthesis (2 reactions)
- okenone biosynthesis (5 reactions)
- oleanolate biosynthesis (4 reactions)
- oleoresin monoterpene volatiles biosynthesis (8 reactions)
- oleoresin sesquiterpene volatiles biosynthesis (7 reactions)
- ophiobolin F biosynthesis (3 reactions)
- oryzalide A biosynthesis (3 reactions)
- palustric acid biosynthesis (7 reactions)
- patchoulol biosynthesis (5 reactions)
- pentacyclic triterpene biosynthesis (10 reactions)
- perillyl aldehyde biosynthesis (4 reactions)
- phytocassanes biosynthesis, shared reactions (12 reactions)
- phytol salvage pathway (12 reactions)
- phytyl diphosphate biosynthesis (3 reactions)
- plant sterol biosynthesis (57 reactions)
- plaunotol biosynthesis (4 reactions)
- rubber biosynthesis (2 reactions)
- santalene biosynthesis I (2 reactions)
- santalene biosynthesis II (4 reactions)
- saponin biosynthesis II (15 reactions)
- saponin biosynthesis III (7 reactions)
- saponin biosynthesis IV (13 reactions)
- sarcinaxanthin diglucoside biosynthesis (5 reactions)
- secologanin and strictosidine biosynthesis (21 reactions)
- selinene biosynthesis (2 reactions)
- sesquiterpenoid phytoalexins biosynthesis (13 reactions)
- soybean saponin I biosynthesis (13 reactions)
- spheroidene and spheroidenone biosynthesis (8 reactions)
- spirilloxanthin and 2,2'-diketo-spirilloxanthin biosynthesis (11 reactions)
- staphyloxanthin biosynthesis (11 reactions)
- stellatic acid biosynthesis (8 reactions)
- steviol biosynthesis (1 reactions)
- steviol glucoside biosynthesis (rebaudioside A biosynthesis) (10 reactions)
- superpathway of avenacin A biosynthesis (13 reactions)
- superpathway of carotenoid biosynthesis in plants (43 reactions)
- superpathway of diterpene resin acids biosynthesis (46 reactions)
- superpathway of geranylgeranyl diphosphate biosynthesis II (via MEP) (18 reactions)
- superpathway of geranylgeranyldiphosphate biosynthesis I (via mevalonate) (11 reactions)
- superpathway of gibberellin biosynthesis (35 reactions)
- superpathway of gibberellin GA12 biosynthesis (14 reactions)
- superpathway of linalool biosynthesis (4 reactions)
- superpathway of oleoresin turpentine biosynthesis (15 reactions)
- superpathway of trichothecene biosynthesis (32 reactions)
- synechoxanthin biosynthesis (12 reactions)
- T-2 toxin biosynthesis (5 reactions)
- taxadiene biosynthesis (engineered) (19 reactions)
- taxol biosynthesis (18 reactions)
- thalianol and derivatives biosynthesis (5 reactions)
- trans, trans-farnesyl diphosphate biosynthesis (3 reactions)
- trans-lycopene biosynthesis I (6 reactions)
- trans-lycopene biosynthesis II (oxygenic phototrophs and green sulfur bacteria) (18 reactions)
- trichome monoterpenes biosynthesis (7 reactions)
- ursolate biosynthesis (3 reactions)
- valencene and 7-epi-α-selinene biosynthesis (2 reactions)
- vindoline and vinblastine biosynthesis (19 reactions)
- violaxanthin, antheraxanthin and zeaxanthin interconversion (12 reactions)
- zealexin biosynthesis (12 reactions)
- zeaxanthin biosynthesis (4 reactions)
- zeaxanthin-β-D-diglucoside biosynthesis (4 reactions)
- zerumbone biosynthesis (4 reactions)